Drug: Droxypropine (INN)
KEGG drug D07391

## Properties
* Formula: C18H27NO3
* Exact mass: 305.1991
* Mol weight: 305.41

## Efficacy
* Antitussive

## Classification
* Anatomical Therapeutic Chemical (ATC) classification > R RESPIRATORY SYSTEM > R05 COUGH AND COLD PREPARATIONS > R05D COUGH SUPPRESSANTS, EXCL. COMBINATIONS WITH EXPECTORANTS > R05DB Other cough suppressants > R05DB17 Droxypropine

## Comment
* ATC code: R05DB17

## Cross-references
* CAS: 15599-26-5
* PubChem: 51091727
* LigandBox: D07391
* J-GLOBAL: J8.572C
